EC 2.4.1.B62: small GTPase glucosyltransferase (BRENDA) (part 1 of 2)
Reaction: UDP-alpha-D-glucose + a small GTPase = UDP + D-glucosyl-[a small GTPase]
Class: Transferases > Glycosyltransferases > Hexosyltransferases
Synonyms: cytotoxin L, haemorrhagic toxin, hemorrhagic toxin, letal toxin, lethal toxin, TcsH, TcsL, toxA, ToxB, toxin A, toxin B

Protein in Clostridioides difficile: studied in [Kim 2014, Castagliuolo 2004, Bobo 2013, Shoshan 1993, Just 1995b, Sharp 2010, Mitchell 1987, Blake 2004, Nam 2012, Seok 2012, Ko 2014, Savidge 2011, Just 1995c, Vesenka 1986, Roberts 2000]; tcdA (P16154) [Faust 1998, Kasendra 2014]; tcdA (P16154) (toxin A) [Just 1995a]; tcdB (P18177) (toxin B) [Jank 2005, Reinert 2005]; tcdA (P16154), tcdB (P18177) (tcdA (P16154): toxin A; tcdB (P18177): toxin B) [Egerer 2007]; tcdA (Q189K5) (toxin A) [Pruitt 2012]; strain does not produce toxin A [Torres 1991]; tcdB (Q189K3) (toxin B) [Shen 2011]; tcdA (P16154), tcdB (P18177) [Baliban 2014, Genth 2018]; tcdB (P18177) (cf. EC 3.1.4, in the absence of substrate GTPase, the enzyme exhibits UDP-hexose hydrolysis activity) [Genth 2016]; tcdB (P18177) [Chen 2016]
Natural substrates and products in Clostridioides difficile: enzyme glucosylates and inactivates small GTPases of the Rho or Ras families, culminating in cytotoxicity [Faust 1998]; UDP-alpha-D-glucose + RhoA -> UDP + D-glucosyl-RhoA [Faust 1998]; UDP-alpha-D-glucose + Rap2A -> UDP + D-glucosyl-Rap2A (modification occurs in vitro and in cells) [Pruitt 2012]; UDP-alpha-D-glucose + a small GTPase -> UDP + D-glucosyl-[a small GTPase] [Genth 2018, Chen 2016]; UDP-alpha-D-glucose + human Ras-GTPase -> UDP + D-glucosyl-[human Ras-GTPase] (activity of toxin A in human epithelial colorectal adenocarcinoma Caco-2 cells) [Genth 2018]; UDP-alpha-D-glucose + murine Rho GTPase -> UDP + D-glucosyl-[murine Rho GTPase] [Chen 2016]
Substrates and products in Clostridioides difficile: in the absence of target proteins toxin A acts as hydrolase cleaving UDP-D-glucose to UDP and D-glucose [Just 1995a]; UDP-alpha-D-glucose selectively serves as cosubstrate for toxin A-catalyzed modification. The acceptor amino acid of glucosylation is Thr37. Mutation of Thr37 to Ala completely abolishes glucosylation. No substrates: H-Ras, Rab5, and Arf1 [Just 1995a]; UDP-alpha-D-glucose + Cdc42Hs -> UDP + D-glucosyl-Cdc42Hs [Just 1995a]; UDP-alpha-D-glucose + Rac1 -> UDP + D-glucosyl-Rac1 [Just 1995a, Pruitt 2012]; UDP-alpha-D-glucose + RhoA -> UDP + D-glucosyl-RhoA [Just 1995a, Jank 2005, Pruitt 2012]; UDP-N-acetyl-alpha-D-glucosamine + RhoA -> UDP + N-acetyl-D-glucosamine-RhoA (wild-type shows negligible activity, mutant I383S/Q385A has catalytic activity on UDP-N-acetyl-D-glucosamine) [Jank 2005]; UDP-alpha-D-glucose + Cdc42 -> UDP + D-glucosyl-Cdc42 [Pruitt 2012]; UDP-alpha-D-glucose + RhoA -> UDP + D-glucosyl-RhoA (product: toxin B catalyses the incorporation of up to one mole of glucose per mole of RhoA at the amino acid threonine at position 37. UDP-glucose selectively serves as cosubstrate for the monoglucosylation reaction) [Just 1995c]; UDP-alpha-D-glucose + a small GTPase -> UDP + D-glucosyl-[a small GTPase] [Genth 2016]; Clostridioides difficile toxin B is not active on human Ras-GTPase in human epithelial colorectal adenocarcinoma Caco-2 cells [Genth 2018]
Metals and ions in Clostridioides difficile: K+ (in addition to divalent cations, costimulation by K+ is required) [Genth 2016]; Mg2+ [Genth 2016]; Mn2+ [Genth 2016]; divalent cation is required. Activity in decreasing order is Mn2+, Co2+, Mg2+, Ca2+, Cu2+, Zn2+. Prebound divalent metal ions are dispensible for the cytopathic effects of TcdB, it may recruit intracellular metal ions for activation of the glucosyltransferase activity [Genth 2016]; Mg2+ (required) [Genth 2018]
Inhibitors (-) in Clostridioides difficile: toxin A undergoes autocatalytic processing. The glucosyltransferase activity of the TcdA(1-1832) protein is activated by autoproteolysis. The presence of the autoprotease domain, residues 543-800, is restricting the activity of the glucosyl transferase domain [Pruitt 2012]
KM in Clostridioides difficile: 0.006 mM for UDP-alpha-D-glucose (wild-type, pH 7.5, 37°C) [Jank 2005]; 0.008 mM for UDP-alpha-D-glucose (mutant I383S, pH 7.5, 37°C) [Jank 2005]; 0.008 mM for UDP-alpha-D-glucose (mutant Q385A, pH 7.5, 37°C) [Jank 2005]; 0.018 mM for UDP-alpha-D-glucose (mutant I383S/Q385A, pH 7.5, 37°C) [Jank 2005]; 0.026 mM for UDP-N-acetyl-alpha-D-glucosamine (mutant I383S/Q385A, pH 7.5, 37°C) [Jank 2005]; 0.052 mM for UDP-N-acetyl-alpha-D-glucosamine (mutant Q385A, pH 7.5, 37°C) [Jank 2005]; 0.061 mM for UDP-N-acetyl-alpha-D-glucosamine (mutant I383S, pH 7.5, 37°C) [Jank 2005]; 0.96 mM for UDP-N-acetyl-alpha-D-glucosamine (wild-type, pH 7.5, 37°C) [Jank 2005]
kcat in Clostridioides difficile: 0.12 s-1 for UDP-N-acetyl-alpha-D-glucosamine (mutant I383S, pH 7.5, 37°C) [Jank 2005]; 0.14 s-1 for UDP-N-acetyl-alpha-D-glucosamine (mutant Q385A, pH 7.5, 37°C) [Jank 2005]; 0.42 s-1 for UDP-alpha-D-glucose (mutant I383S/Q385A, pH 7.5, 37°C) [Jank 2005]; 0.45 s-1 for UDP-alpha-D-glucose (mutant Q385A, pH 7.5, 37°C) [Jank 2005]; 0.5 s-1 for UDP-alpha-D-glucose (mutant I383S, pH 7.5, 37°C) [Jank 2005]; 0.59 s-1 for UDP-alpha-D-glucose (wild-type, pH 7.5, 37°C) [Jank 2005]; 0.66 s-1 for UDP-N-acetyl-alpha-D-glucosamine (mutant I383S/Q385A, pH 7.5, 37°C) [Jank 2005]
kcat/KM in Clostridioides difficile: 1.9 mM-1 s-1 for UDP-N-acetyl-alpha-D-glucosamine (mutant I383S, pH 7.5, 37°C) [Jank 2005]; 2.8 mM-1 s-1 for UDP-N-acetyl-alpha-D-glucosamine (mutant Q385A, pH 7.5, 37°C) [Jank 2005]; 22.8 mM-1 s-1 for UDP-alpha-D-glucose (mutant I383S/Q385A, pH 7.5, 37°C) [Jank 2005]; 25.3 mM-1 s-1 for UDP-N-acetyl-alpha-D-glucosamine (mutant I383S/Q385A, pH 7.5, 37°C) [Jank 2005]; 58.3 mM-1 s-1 for UDP-alpha-D-glucose (mutant Q385A, pH 7.5, 37°C) [Jank 2005]; 66.7 mM-1 s-1 for UDP-alpha-D-glucose (mutant I383S, pH 7.5, 37°C) [Jank 2005]; 97.2 mM-1 s-1 for UDP-alpha-D-glucose (wild-type, pH 7.5, 37°C) [Jank 2005]
Function in Clostridioides difficile: physiological function (phosphorylated mitogen-activated protein kinase MK-2 is activated by toxins TcdA and TcdB and regulates the expression of proinflammatory cytokines. Activation of p38-MK2 in infected animals and humans suggests that this pathway is a key driver of intestinal inflammation in patients with Clostridium difficile infection) [Bobo 2013]; metabolism (cytotoxin A possesses an inherent cysteine protease activity, which is responsible for auto-cleavage of glucosylating toxins) [Egerer 2007]; metabolism (cytotoxin B possesses an inherent cysteine protease activity, which is responsible for auto-cleavage of glucosylating toxins) [Egerer 2007]; physiological function (toxin B elicits an arachidonic acid release in a cell mutant resistant to the toxin B effect on the microfilaments. This effect effect is neither a cause nor a consequence of toxin-induced microfilament disorganization) [Shoshan 1993]; physiological function (in cell culture toxin A inhibits Clostridium botulinum ADP-ribosyltransferase C3-catalyzed ADP-ribosylation of the low molecular mass GTP-binding Rho proteins. Toxin A-induced decrease in ADP-ribosylation is observed also in cell lysates and with recombinant RhoA protein) [Just 1995b]; physiological function (toxin A, toxin B or crude toxin preparations have no effect on membrane integrity of either intestinal cells or McCoy cells as judged by nucleotide leakage. Toxins A and B, on their own ortogether in crude preparations, have no effect on the rate of protein synthesis in isolated intestinal cells in vitro. Both toxins inhibit protein synthesis in McCoy cells, and inhibition of protein synthesis could be a causative factor in the development of cytopathic effects) [Mitchell 1987]; physiological function (strain 8864 which does not produce toxin A produces a modified toxin B. After treatment of fibroblasts with toxin B from strain 10463, which produces both toxin A and toxin B, cells become rounded and highly arborised, giving the characteristic actinomorphic appearance. With the toxin B from strain 8864, no arborisation of cells occurrs but there is rounding and significant detachment) [Torres 1991]; physiological function (toxin A-positive, toxin B-positive strains representing 12 variant toxinotypes all express considerably lower levels of toxin A and are less cytotoxic in vitro than non-variant strain VPI 10463. Truncated forms of toxin occur in toxinotype VI and VII strains and these toxins are differentiated from each other and from toxin A of the non-variant strain. Toxin A-positive, toxin B-positive strains of toxinotypes IX, XIV and XV are able to exhibit an alternative Clostridium sordellii-like cytopathic effect on Vero cells, characterized by marked cell clumping. The abnormal cytotoxicity observed for these strains is due to an altered toxin B) [Blake 2004]
Function in Clostridioides difficile: physiological function (toxin A significantly decreases activating phosphorylations of erythropoietin receptor EpoR and its downstream signaling molecules Janus kinase JAK-2 and signal transducer and activator of transcription STAT5. Inhibition of JAK2 by toxin A in colonocytes causes inactivation of EpoR, thereby enhancing the inhibition of focal contact formation and loss of tight junctions known to be associated with the enzymatic activity of toxin A) [Nam 2012]; physiological function (toxin A interacts with ERK1 and ERK2 in human colonocyte cell lines NCM460 and HT29 by direct binding thereby inhibiting their kinase activites) [Seok 2012]; physiological function (stimulation of murine intestinal epithelial cells with toxin A results in the upregulation of chemokine CX3CL1. Expression of CX3CL1 is dependent on nuclear factor kappaB and I?appaB kinase activation. A pathway, including p38 mitogen-activated protein kinase, IkappaB kinase , and nuclear factor kappaB activation, is required for CX3CL1 induction in intestinal epithelial cells exposed to toxin A and may regulate the development of intestinal inflammation induced by infection with toxigenic Peptoclostridium difficile) [Ko 2014]; physiological function (microinjection of RhoA previously glucosylated by toxin B into monolayer cells causes disaggregation of actin filaments, indicating a dominant-negative activity of glucosylated RhoA) [Just 1995c]; physiological function (toxin B stimulates secretion from isolated pancreatic acini. Doses of toxin B from 10-30 ng/ml increases enzyme secretion by 15-20%, doses between 30 ng and 60 ng/ml show a regression of this effect, whereafter the rate of secretion of amylase, trypsinogen, and chymotrypsinogen increases with increasing concentrations of the toxin. Toxin B concentration of 800 ng/ml enhances amylase, trypsinogen and chymotrypsinogen secretion by 119%, 185% and 195%, respectively, when compared with the basal level) [Vesenka 1986]; physiological function (sub-lethal concentrations of Clostridium difficile TcdA are able to alter cell polarity by causing redistribution of plasma membrane components between distinct surface domains) [Kasendra 2014]; physiological function (Clostridioides difficile toxin A (TcdA) and Toxin B (TcdB) trigger inflammasome activation with caspase-1 activation in cultured cells, which in turn induce the release of IL-6, IFN-g, and IL-8. Release of these proinflammatory responses is positively regulated by Ras-GTPases, which leads to the hypothesis that Ras glucosylation by glucosylating toxins results in (at least) reduced proinflammatory responses. Quantitative evaluation of the GTPase substrate profiles glucosylated in human colonic (Caco-2) cells treated with either TcdA, TcdB, or the related Clostridium sordellii lethal toxin (TcsL), performed by using multiple reaction monitoring (MRM) mass spectrometry. TcdA (not TcdB) glucosylates Ras subtype GTPases correlating with the fact that TcdB (not TcdA) is primarily responsible for inflammatory responses in Clostridioides difficile infection (CDI)) [Genth 2018]
Function in Clostridioides difficile: physiological function (quantitative evaluation of the GTPase substrate profiles glucosylated in human colonic (Caco-2) cells treated with either TcdA, TcdB, or the related Clostridium sordellii lethal toxin (TcsL), performed by using multiple reaction monitoring (MRM) mass spectrometry. TcdA (not TcdB) glucosylates Ras subtype GTPases correlating with the fact that TcdB (not TcdA) is primarily responsible for inflammatory responses in Clostridioides difficile) [Genth 2018]; malfunction (the deletion mutant TcdBD1756-1780 shows similar glucosyltransferase and cysteine protease activity, cellular binding, and pore formation to wild-type TcdB, but it fails to induce the glucosylation of Rho GTPase Rac1 of host cells. Moreover, TcdBD1756-1780 is rapidly degraded in the endosome of target cells, and therefore its intact glucosyltransferase domain is unable to translocate efficiently into host cytosol. The decrease in the alpha helical structure in the composition of TcdBD1756-1780 may be due to the deletion of AA 1756-1780. Domain structures of wild-type and mutant enzymes, overview. The deletion of region 1756-1780 might lead to locking of the TcdB in endosomes, resulting in a failure to deliver GTD) [Chen 2016]; the toxin requires InsP6-dependent autocleavage for activation [Chen 2016]; physiological function (two exotoxins, toxin A (TcdA) and toxin B (TcdB), are the major virulence factors involved in Clostridium difficile infection (CDI), and both belong to the family of clostridial glucosylating toxins. The toxins are multi-domain proteins containing at least four functional domains. The N-terminus of the toxin harbors the glucosyltransferase domain (GTD) that inactivates host Rho GTPases by glucosylation and a cysteine protease domain (CPD) responsible for autoprocessing. The C-terminus, consisting of combined repetitive oligopeptides (CROP), is predicted to be a receptor binding domain (RBD). The receptor for TcdB has been identified recently, but additional receptors may exist. A large region between the CPD and RBD is thought to be the translocation domain (TD) which is important for delivery of N-terminal enzymatic domains into the host cytosol via pore formation. The segment of 97 amino acids (AA 1756-1852, designated D97) within the translocation domain of TcdB is essential for the in vitro and in vivo toxicity of TcdB. smaller fragment, amino acids 1756-1780, located in the N-terminus of the D97 fragment, is essential for translocation of the effector glucosyltransferase domain into the host cytosol. A sequence of 25AA within D97 is predicted to form an alpha helical structure and is the critical part of D97) [Chen 2016]
Post-translational modification in Clostridioides difficile: proteolytic modification (in presence of dithiothreitol or 2-mercaptoethanol, toxin A undergoes autocatalytic cleavage to an N-terminal catalytic domain of 60 kDa and a C-terminal part of 250 kDa. N-ethylmaleimide or iodoacetamide block this cleavage) [Egerer 2007]; proteolytic modification (in presence of dithiothreitol or 2-mercaptoethanol, toxin B undergoes autocatalytic cleavage with release of the catalytic domain and a fragment of 210 kDa. Myo-inositol hexakisphosphate also facilitates cleavage and has a synergistic effect with dithiothreitol. Co-treatment of toxin B with N-ethylmaleimide blocks the processing induced by myo-inositol hexakisphosphate) [Egerer 2007]; proteolytic modification (toxin A undergoes autocatalytic processing. The glucosyltransferase activity of the TcdA(1-1832) protein is activated by autoproteolysis. The presence of the autoprotease domain, residues 543-800, is restricting the activity of the glucosyl transferase domain) [Pruitt 2012]; proteolytic modification (the toxin requires InsP6-dependent autocleavage for activation) [Chen 2016]
Variants in Clostridioides difficile: construction of truncation mutants. The enzymatic domain for binding UDP-glucose, for catalytically transferring glucose to Rho A and for recognizing the interaction interface of Rho A resides in the first N-terminal 659 amino acids of toxin A [Faust 1998]; a nontoxigenic peptide corresponding to amino acids 2394 to 2706 of toxin A acts a a mucosal adjuvant. The adjuvant effect following oral, but not intranasal, immunization is dose dependent. Splenocytes of immunized mice challenged in vitro with keyhole limpet hemocyanin indicate the induction of a mixed Th1/Th2-type immune response, with prevalence of the Th1 branch [Castagliuolo 2004]; I383S (mutation in toxin B, 67% of wild-type catalytic efficiency with substrate UDP-alpha-D-glucose) [Jank 2005]; I383S/Q385A (mutation in toxin B, 23% of wild-type catalytic efficiency with substrate UDP-alpha-D-glucose. Mutation largely increases the acceptance of UDP-Nacetylglucosamine as a sugar donor for modification of RhoA) [Jank 2005]; Q385A (mutation in toxin B, 58% of wild-type catalytic efficiency with substrate UDP-alpha-D-glucose) [Jank 2005]; C698A (mutant is able to glucosylate Rac protein but does not display cytotoxicity. Mutant does not show autocatalytical activity) [Egerer 2007]; D587N (mutant is able to glucosylate Rac protein but does not display cytotoxicity. Mutant does not show autocatalytical activity) [Egerer 2007]; H653A (mutant is able to glucosylate Rac protein but does not display cytotoxicity. Mutant does not show autocatalytical activity) [Egerer 2007]; expression of a fragment of toxin B, covering residues 1955. Wild-type fragment of toxin B is always recovered as a cleaved product with fragments of 63 and 47 kDa, whereas the mutants with changes C698A or H653A are expressed in full length [Egerer 2007]; modification of toxin A with diethyl dicarbonate leads to concentration dependent labelling of histidine residues and abolishes both its cytotoxic activity and the ability of the toxin to bind Zn-Sepharose gel. Histidine modification has no effect on the glucosyl transferase enzyme activity of toxin A. However, modification abolishes the binding of toxin to bovine thyroglobulin in an ELISA and reduces ligand binding activity in a rabbit erythrocyte haemagglutination assay. The data suggest that the histidine residues may be crucial to the receptor-binding activity of toxin A [Roberts 2000]; the Dxd motif, i.e. residues D286-D288, is required at least for activation of the UDP-glucose hydrolysis activity by Mn2+ [Genth 2016]
Variants in Clostridioides difficile: 25AA (1756-1780) are deleted to construct the deletion mutant TcdBD1756-1780. The deletion mutant TcdBD1827-1851, with deletion of a different 25AA, 1827-1851, located in the C-terminus of D97, serves as the control. The deletion mutants are expressed with His6-tags at the C-terminal in a Bacillus megaterium expression system. Wild-type and mutant toxins are introduced into mouse CT26 host cells. Both TcdBD1756-1780 and TcdBfl successfully induce autocleavage, releasing a 63kD fragment containing GTD, in the presence of InsP6. TcdBD1756-1780 undergoes autocleavage after incubation with a series of concentrations of InsP6 for several hours. The TcdBD1756-1780 mutant efficiently induces Rac1 glucosylation using CT26 cell lysate as the substrate, but fails to glucosylate Rac1 in intact CT26 cells. Thus, the deletion of amino acids 1756-1780 does not change the structure and function of the cysteine protease and glucosytransferase domains, but may result in an inability to deliver GTD into the host cytosol. The deletion of region 1756-1780 might lead to locking of the TcdB in endosomes, resulting in a failure to deliver GTD [Chen 2016]
Subunits in Clostridioides difficile: x * 308000, calculated [Faust 1998]; multimer (x * 220000, x * 43000, SDS-PAGE) [Torres 1991]; x * 307000, SDS-PAGE [Nam 2012]; the toxins are multi-domain proteins containing at least four functional domains. The N-terminus of the toxin harbors the glucosyltransferase domain (GTD) that inactivates host Rho GTPases by glucosylation and a cysteine protease domain (CPD) responsible for autoprocessing. The C-terminus, consisting of combined repetitive oligopeptides (CROP), is predicted to be a receptor binding domain (RBD) [Chen 2016]
Molecular weight in Clostridioides difficile: 308000 Da (x * 308000, calculated) [Faust 1998]; 43000 Da (x * 220000, x * 43000, SDS-PAGE) [Torres 1991]; 105000 Da (and 220000, PAGE of toxin B) [Torres 1991]; 220000 Da (and 105000, PAGE. The 220000 Da subunit of toxin B from strain 8864 migrates slightly faster than the subunit from strain 10463) [Torres 1991]; 307000 Da (x * 307000, SDS-PAGE) [Nam 2012]
pH optimum in Clostridioides difficile: 7.5 (assay at) [Faust 1998]; 7.4 (assay at) [Genth 2018]
Temperature optimum in Clostridioides difficile: 30 °C (assay at) [Faust 1998]; 37 °C (assay at) [Genth 2018]
Crystal structure in Clostridioides difficile: crystal structures of the toxin A glucosyltransferase domain in the presence and absence of the co-substrate UDP-alpha-D-glucose, to 2.2 and 2.6 A resolution, respectively [Pruitt 2012]; catalytic fragment of toxin B in the presence of UDP-glucose and Mn2+, to 2.2 A resolution. Toxin B belongs to the glycosyltransferase type A family. The reaction proceeds probably along a single-displacement pathway. The C1'' donor carbon atom position is defined by the bound UDP and glucose. The relative orientation of toxin B and substrate RhoA is consistent with both being attached to a membrane [Reinert 2005]; enzyme contains an internal cysteine protease domain allosterically regulated by the eukaryotic-specific molecule inositol hexakisphosphate. Apo-cysteine protease is in dynamic equilibrium between active and inactive states. Inositol hexakisphosphate dramatically shifts this equilibrium towards an active conformer that is further restrained upon binding a suicide substrate. Residues within a beta-hairpin region functionally couple the inositol hexakisphosphate binding site to the active site [Shen 2011]
Cloning in Clostridioides difficile: expression in Escherichia coli [Faust 1998]; expression in Bacillus megaterium [Pruitt 2012]; gene tcdB, recombinant expression of C-terminally His6-tagged deletion mutants in a Bacillus megaterium expression system [Chen 2016]
Purification in Clostridioides difficile: purification of toxin B from strain 8864 that does not produce toxin A [Torres 1991]; recombinant C-terminally His6-tagged deletion mutants from Bacillus megaterium by nickel affinity chromatography [Chen 2016]
Application in Clostridioides difficile: medicine (evaluation of comercially available rapid membrane enzyme immunoassays that use either glutamate dehydrogenase antigen or toxin A and B detection or a combination of both. Sensitivity, specificity, positive predictive values, and negative predictive values are 63.6%, 98.0%, 76.1%, and 96.4%, respectively, for the CD COMPLETE-toxin assay and 75.5%, 97.4%, 72.5%, and 97.8%, respectively, for the VIDAS CDAB assay. In comparison to the enriched Clostridium difficile cultures, the sensitivity, specificity, positive predictive values, and negative predictive values for the CD COMPLETE-GDH assay are 91.0%, 92.4%, 70.5%, and 98.1%, respectively. The CD COMPLETE assay is a reliable method for the diagnosis of Costridium difficile infection and provides greater sensitivity than toxin enzyme immunoassay alone) [Kim 2014]; medicine (phosphorylated mitogen-activated protein kinase MK-2 is activated by toxins TcdA and TcdB and regulates the expression of proinflammatory cytokines. Activation of p38-MK2 in infected animals and humans suggests that this pathway is a key driver of intestinal inflammation in patients with Clostridium difficile infection) [Bobo 2013]; analysis (evaluation of the C.Diff Quik Chek Complete Assay hich tests for the presence of both glutamate dehydrogenase and toxins A and B. The assay allows 88% of specimens to be accurately screened as either positive or negative for the presence of toxigenic Clostridium difficile in less than 30 min and with minimal hands-on time. Use of a random-access PCR for the analysis of specimens with discrepant allows the easy, rapid, and highly sensitive and specific diagnosis of Clostridium difficile disease) [Sharp 2010]; analysis (development of a rapid and simple method for toxin A removal from culture filtrates) [Blake 2004]; medicine (toxin A-positive, toxin B-positive strains representing 12 variant toxinotypes all express considerably lower levels of toxin A and are less cytotoxic in vitro than non-variant strain VPI 10463. Truncated forms of toxin occur in toxinotype VI and VII strains and these toxins are differentiated from each other and from toxin A of the non-variant strain. Toxin A-positive, toxin B-positive strains of toxinotypes IX, XIV and XV are able to exhibit an alternative Clostridium sordellii-like cytopathic effect on Vero cells, characterized by marked cell clumping. The abnormal cytotoxicity observed for these strains is due to an altered toxin B) [Blake 2004]
Application in Clostridioides difficile: medicine (Peptoclostridium difficile toxins A and B are S-nitrosylated by the infected host and S-nitrosylation attenuates virulence by inhibiting toxin self-cleavage and cell entry. InsP(6)- and inositol diphosphate InsP(7)-induced conformational changes in the toxin enable host S-nitrosothiols to transnitrosylate the toxin catalytic cysteine, which forms part of a structurally conserved nitrosylation motif. Treatment with exogenous InsP(6) enhances the therapeutic actions of oral S-nitrosothiols in mouse models of Peptoclostridium difficile infection) [Savidge 2011]; medicine (construction of highly optimized plasmids encoding the receptor-binding domains from TcdA and TcdB in which any putative N-linked glycosylation sites are altered to test the potential of DNA vaccination against Clostridium difficile-associated disease. In mice and nonhuman primates, vaccination induces significant levels of both anti-receptor-binding domain antibodies (blood and stool) and receptor-binding domain-specific antibody-secreting cells. Sera from immunized mice and nonhuman primates can detect receptor-binding domain protein from transfected cells, as well as neutralize purified toxins in an in vitro cytotoxicity assay. Mice that are immunized with plasmids or given nonhuman-primate sera are protected from a lethal challenge with purified TcdA and/or TcdB. Immunized mice are significantly protected when challenged with Clostridium difficile spores from homologous (VPI 10463) and heterologous, epidemic (UK1) strains) [Baliban 2014]
Names used in Clostridioides difficile: toxA [Faust 1998, Baliban 2014]; toxin A [Faust 1998, Baliban 2014, Genth 2018]; ToxB [Baliban 2014]; toxin B [Baliban 2014, Genth 2018, Chen 2016]; cytotoxin B [Genth 2016]; TcdB [Genth 2016, Genth 2018, Chen 2016]; glucosyltransferase TcdA [Genth 2018]; glucosyltransferase TcdB [Genth 2018]; TcdA [Genth 2018]

References:
[Kim 2014] Kim, H.; Kim, W.H.; Kim, M.; Jeong, S.H.; Lee, K. Evaluation of a rapid membrane enzyme immunoassay for the simultaneous detection of glutamate dehydrogenase and toxin for the diagnosis of Clostridium difficile infection (2014), Ann. Lab. Med., 34, 235-239.
[Faust 1998] Faust, C.; Ye, B.; Song, K. The enzymatic domain of Clostridium difficile toxin A is located within its N-terminal region (1998), Biochem. Biophys. Res. Commun., 251, 100-105.
[Castagliuolo 2004] Castagliuolo, I.; Sardina, M.; Brun, P.; DeRos, C.; Mastrotto, C.; Lovato, L.; Palu, G. Clostridium difficile toxin A carboxyl-terminus peptide lacking ADP-ribosyltransferase activity acts as a mucosal adjuvant (2004), Infect. Immun., 72, 2827-2836.
[Bobo 2013] Bobo, L.D.; El Feghaly, R.E.; Chen, Y.S.; Dubberke, E.R.; Han, Z.; Baker, A.H.; Li, J.; Burnham, C.A.; Haslam, D.B. MAPK-activated protein kinase 2 contributes to Clostridium difficile-associated inflammation (2013), Infect. Immun., 81, 713-722.
[Just 1995a] Just, I.; Wilm, M.; Selzer, J.; Rex, G.; von Eichel-Streiber, C.; Mann, M.; Aktories, K. The enterotoxin from Clostridium difficile (ToxA) monoglucosylates the Rho proteins (1995), J. Biol. Chem., 270, 13932-13936.
[Jank 2005] Jank, T.; Reinert, D.; Giesemann, T.; Schulz, G.; Aktories, K. Change of the donor substrate specificity of Clostridium difficile toxin B by site-directed mutagenesis (2005), J. Biol. Chem., 280, 37833-37838.
[Egerer 2007] Egerer, M.; Giesemann, T.; Jank, T.; Satchell, K.J.; Aktories, K. Auto-catalytic cleavage of Clostridium difficile toxins A and B depends on cysteine protease activity (2007), J. Biol. Chem., 282, 25314-25321.
[Pruitt 2012] Pruitt, R.; Chumbler, N.; Rutherford, S.; Farrow, M.; Friedman, D.; Spiller, B.; Lacy, D. Structural determinants of Clostridium difficile toxin A glucosyltransferase activity (2012), J. Biol. Chem., 287, 8013-8020.
[Shoshan 1993] Shoshan, M.; Florin, I.; Thelestam, M. Activation of cellular phospholipase A2 by Clostridium difficile toxin B (1993), J. Cell. Biochem., 52, 116-124.
[Just 1995b] Just, I.; Selzer, J.; Von Eichel-Streiber, C.; Aktories, K. The low molecular mass GTP-binding protein Rho is affected by toxin A from Clostridium difficile (1995), J. Clin. Invest., 95, 1026-1031.
[Sharp 2010] Sharp, S.E.; Ruden, L.O.; Pohl, J.C.; Hatcher, P.A.; Jayne, L.M.; Ivie, W.M. Evaluation of the C.Diff Quik Chek Complete Assay, a new glutamate dehydrogenase and A/B toxin combination lateral flow assay for use in rapid, simple diagnosis of Clostridium difficile disease (2010), J. Clin. Microbiol., 48, 2082-2086.
[Mitchell 1987] Mitchell, T.; Ketley, J.; Burdon, D.; Candy, D.; Stephen, J. The effects of Clostridium difficile toxins A and B on membrane integrity and protein synthesis in intestinal cells in vivo and in vitro and in McCoy cells in vitro (1987), J. Med. Microbiol., 23, 205-210.
[Torres 1991] Torres, J. Purification and characterisation of toxin B from a strain of Clostridium difficile that does not produce toxin A (1991), J. Med. Microbiol., 35, 40-44.
[Blake 2004] Blake, J.; Mitsikosta, F.; Metcalfe, M. Immunological detection and cytotoxic properties of toxins from toxin A-positive, toxin B-positive Clostridium difficile variants (2004), J. Med. Microbiol., 53, 197-205.
[Nam 2012] Nam, S.T.; Seok, H.; Kim, D.H.; Nam, H.J.; Kang, J.K.; Eom, J.H.; Lee, M.B.; Kim, S.K.; Park, M.J.; Chang, J.S.; Ha, E.M.; Shong, K.E.; Hwang, J.S.; Kim, H. Clostridium difficile toxin A inhibits erythropoietin receptor-mediated colonocyte focal adhesion through inactivation of Janus Kinase-2 (2012), J. Microbiol. Biotechnol., 22, 1629-1635.
[Seok 2012] Seok, H.; Nam, H.J.; Nam, S.T.; Kang, J.K.; Kim, S.K.; Chang, J.S.; Ha, E.M.; Park, Y.J.; Kim, H. Clostridium difficile toxin A inhibits the kinase activity of extracellular signal-related kinases 1 and 2 through direct binding (2012), J. Microbiol. Biotechnol., 22, 170-175.
[Reinert 2005] Reinert, D.; Jank, T.; Aktories, K.; Schulz, G. Structural basis for the function of Clostridium difficile toxin B (2005), J. Mol. Biol., 351, 973-981.
[Ko 2014] Ko, S.H.; Jeon, J.I.; Kim, H.; Kim, Y.J.; Youn, J.; Kim, J.M. Mitogen-activated protein kinase/IkappaB kinase/NF-kappaB-dependent and AP-1-independent CX3CL1 expression in intestinal epithelial cells stimulated with Clostridium difficile toxin A (2014), J. Mol. Med., 92, 411-427.
[Savidge 2011] Savidge, T,C,; Urvil, P.;, Oezguen, N.; Ali, K.; Choudhury, A.; Acharya, V.; Pinchuk, I.; Torres, A.G., English, R.D.; Wiktorowicz, J.E.; Loeffelholz, M.; Kumar, R.; Shi, L.; Nie, W.; Braun, W.; Herman, B., Hausladen, A.; Feng, H.; Stamler, J.S.; Pothoulakis, C. Host S-nitrosylation inhibits clostridial small molecule-activated glucosylating toxins (2011), Nat. Med., 17, 1136-1141.
[Shen 2011] Shen, A.; Lupardus, P.J.; Gersch, M.M.; Puri, A.W.; Albrow, V.E.; Garcia, K.C.; Bogyo, M. Defining an allosteric circuit in the cysteine protease domain of Clostridium difficile toxins (2011), Nat. Struct. Mol. Biol., 18, 364-371.
[Just 1995c] Just, I.; Selzer, J.; Wilm, M.; von Eichel-Streiber, C.; Mann, M.; Aktories, K. Glucosylation of Rho proteins by Clostridium difficile toxin B (1995), Nature, 375, 500-503.
[Vesenka 1986] Vesenka, G.D.; Majumdar, A.P.; Dubick, M.A.; Lyerly, D.M.; Wilkins, T.D.; Silva, J.; Geokas, M.C. Stimulation of enzyme secretion from isolated pancreatic acini by Clostridium difficile toxin B (1986), Toxicol. Lett., 34, 261-269.
[Roberts 2000] Roberts, A.; Shone, C. Modification of surface histidine residues abolishes the cytotoxic activity of Clostridium difficile toxin A (2000), Toxicon, 39, 325-333.
[Baliban 2014] Baliban, S.M.; Michael, A.; Shammassian, B.; Mudakha, S.; Khan, A.S.; Cocklin, S.; Zentner, I.; Latimer, B.P.; Bouillaut, L.; Hunter, M.; Marx, P.; Sardesai, N.Y.; Welles, S.L.; Jacobson, J.M.; Weiner, D.B.; Kutzler, M.A. An optimized, synthetic DNA vaccine encoding the toxin A and toxin B receptor binding domains of Clostridium difficile induces protective antibody responses in vivo (2014), Infect. Immun., 82, 4080-4091.
[Kasendra 2014] Kasendra, M.; Barrile, R.; Leuzzi, R.; Soriani, M. Clostridium difficile toxins facilitate bacterial colonization by modulating the fence and gate function of colonic epithelium (2014), J. Infect. Dis., 209, 1095-1104.
[Genth 2016] Genth, H.; Schelle, I.; Just, I. Metal ion activation of Clostridium sordellii lethal toxin and Clostridium difficile toxin B (2016), Toxins, 8, 109 .
[Genth 2018] Genth, H.; Junemann, J.; Laemmerhirt, C.M.; Luecke, A.C.; Schelle, I.; Just, I.; Gerhard, R.; Pich, A. Difference in mono-O-glucosylation of Ras subtype GTPases between toxin A and toxin B from Clostridioides difficile strain 10463 and lethal toxin from Clostridium sordellii strain 6018 (2018), Front. Microbiol., 9, 3078 .
[Chen 2016] Chen, S.; Wang, H.; Gu, H.; Sun, C.; Li, S.; Feng, H.; Wang, J. Identification of an essential region for translocation of Clostridium difficile toxin B (2016), Toxins, 8, 241 .